Relations of Homo sapiens MYPOP in Comparative Toxicogenomics Database, through Pathway Commons

MYPOP is affected by 5-aza-2'-deoxycytidine [PMID 23300844]; FR900359 [PMID 37730182]; N(alpha)-methyl-L-tryptophan [PMID 31054353]; Resveratrol [PMID 23557933]; benzo[a]pyrene [PMID 27901495]; butanal [PMID 26079696]; cisplatin [PMID 23300844, 27392435]; dicrotophos [PMID 28302478]; diuron [PMID 35967413]; sunitinib [PMID 31533062]; tunicamycin [PMID 29453283]; valproic acid [PMID 29154799].